WNT5B (wingless-type MMTV integration site family, member 5B)
Signalling relations curated in SPIKE. Organism: Homo sapiens.

- Member of: WNT (family)
- Interacts with: APPBP2 (IP) [PMID 16189514]